# (Gal)2 (GlcNAc)3 (Man)3
KEGG glycan G05283

Properties
* Mass: 1438.3
* Composition: (Gal)2 (GlcNAc)3 (Man)3

Cross-references
* CCSD
* GlyTouCan: G14018AL
* JCGGDB: JCGG-STR029799
